PNLIP (Pancreatic triacylglycerol lipase, P16233), Homo sapiens
============================================================

Lipid metabolism enzyme curated in SwissLipids (SLP:000000529). Curated reactions: 1.

- H2O + 1,2,3-tributanoylglycerol => H+ + dibutanoylglycerol + butyrate [RHEA:40476]